A compound

Properties
Formula: C8H13NO4
Exact mass: 187.0845
Mol weight: 187.19

Reactions
6-Acetamido-3-aminohexanoate + 2-Oxoglutarate <=> this compound + L-Glutamate (R04028, EC 2.6.1.65)

Name of this compound: 6-Acetamido-3-oxohexanoate
KEGG compound C03682

Cross-references
PubChem: 6457
ChEBI: 17982 2165
J-GLOBAL: J2.743.890C
